heparan sulfate degradation (MetaCyc pathway; reactions matched in BKMS-react)

- heparin-sulfate lyase (EC 4.2.2.8): heparan sulfate = 4-deoxy-beta-L-erythro-hex-4-enopyranuronosyl-(1,4)-D-N-sulfoglucosamine
   note: natural substrates
   ids: MetaCyc 4.2.2.8-RXN
- glucuronosyl-disulfoglucosamine glucuronidase (EC 3.2.1.56): 4-deoxy-beta-L-erythro-hex-4-enopyranuronosyl-(1,4)-D-N-sulfoglucosamine + H2O = 4-deoxy-L-threo-hex-4-enopyranuronate + N-sulfo-D-glucosamine
   note: natural substrates
   ids: MetaCyc RXN-16509
- N-sulfoglucosamine sulfohydrolase (EC 3.10.1.1) [Homo sapiens SGSH]: N-sulfo-D-glucosamine + H2O = D-glucosamine + sulfate
   note: natural substrates
   ids: KEGG R01963; MetaCyc N-SULFOGLUCOSAMINE-SULFOHYDROLASE-RXN; BRENDA BR29494
Gene names in square brackets are Swiss-Prot proteins with that EC number.